# Polypeptide N-acetylgalactosaminyltransferase 13 (gene GALNT13, UniProt Q68VI8, HMDBP03011, locus 2q24.1); also called SubName: UDP-N-acetyl-alpha-D-galactosamine:polypeptide N-acetylgalactosaminyltransferase 13 (GalNAc-T13), SubName: UDP-N-acetyl-alpha-D-galactosamine:polypeptide N-acetylgalactosaminyltransferase 13 (GalNAc-T13), isoform CRA_a

Organism: Homo sapiens
Type: enzyme
EC: 2.4.1.41
General function: Involved in sugar binding
Domains: Glycos_transf_2 (PF00535), Ricin_B_lectin (PF00652)

## Reactions
UDP-N-acetyl-alpha-D-galactosamine + polypeptide = Uridine 5'-diphosphate + N-acetyl-alpha-D-galactosaminyl-polypeptide (experimental data)
UDP-N-acetyl-D-galactosamine + Protein serine = UDP+Tn antigen (experimental data; R05907)

## Associated metabolites
Uridine 5'-diphosphate; Uridine diphosphate-N-acetylgalactosamine; Calcium; Manganese; Lactosamine

## References
PMID 15489334, PMID 11181995